Acetylcholinesterase (AchE) Inhibition leads to Impaired coordination and movement
Key event relationship 2014, AOP-Wiki
Upstream event: Acetylcholinesterase (AchE) Inhibition
Downstream event: Impaired coordination and movement

Part of:
- Acetylcholinesterase Inhibition leading to Acute Mortality via Impaired Coordination & Movement​ (AOP 312)